NR4A3: innate immunity interactions
Curated in InnateDB. Organism: Homo sapiens.

HIF1A interacts with NR4A3 (physical association; NR4A3 dna). chromatin immunoprecipitation assay, endothelial cell, umbilical vein endothelial cell line, PMID 19720740
NR4A3 interacts with POLR2F (transcriptional regulation; NR4A3 dna). chromatin immunoprecipitation assay, lymphocyte, Burkitt lymphoma cell line, PMID 23994473